ARSL (arylsulfatase E (chondrodysplasia punctata 1))
Signalling relations curated in SPIKE. Organism: Homo sapiens.

Interacts with: NDN (IP) [PMID 16169070]; TNK2 (IP) [PMID 16169070]; TMEM259 (Y2H) [PMID 17145710]; COQ6 (IP) [PMID 16169070]